SynGO synapse annotation of Cd200
Organism: Mus musculus
Type: Gene Ontology causal activity model
Rationale: "We then used structured illumination microscopy (SIM) to assess whether CD200 colocalized with synaptic markers in vivo. Indeed, CD200 colocalized with both presynaptic marker vGlut2 and postsynaptic marker Homer in the P10 dorsal lateral geniculate nucleus of the thalamus (dLGN) (Figure S6G).". Experimental description: M&M: "For imaging endogenous CD200, we used wild-type (P5, P10 and P30) (female mice) C57Bl/6 mice obtained from Charles River Laboratories. For analysis of CD200 KO tissue, we used CD200 KO mice, and littermate control wild-type mice, generated by Jonathon Sedgwick (Schering-Plough) (Hoek et al., 2000) and kindly gifted to us by Agnes Vignery (Yale)." antibody: Goat anti-CD200, R+D systems, Cat# AF3355 RRID: AB_2073945

Annotated activities:
1. activity of Cd200 [PMID 27565350]
   occurs in: postsynaptic density [PMID 27565350]

Gene products: Cd200